Reaction: L-Phenylalanine + O2 + Tetrahydrobiopterin <-> H2O + L-Tyrosine + 6,7-Dihydrobiopterin (SABIO-RK)

Homo sapiens: phenylalanine 4-monooxygenase (EC 1.14.16.1), PAH (P00439). Source: A comparison of kinetic and regulatory properties of the tetrameric and dimeric forms of wild-type and Thr427-->Pro mutant human phenylalanine hydroxylase: contribution of the flexible hinge region Asp425-Gln429 to the tetramerization and cooperative substrate binding (PMID 11179966).
  L-Phenylalanine + Tetrahydrobiopterin + O2 => H2O + 6,7-Dihydrobiopterin + L-Tyrosine; rate law Hill Cooperativity with substrate inhibition; recombinant; pH 7, 25 °C; concentration(L-Phenylalanine) 0 to 0.004 M, S_half(L-Phenylalanine) 0.000229 ± 9e-06 M, Hill coefficient(L-Phenylalanine) 2, Vmax 5.677e-05 ± 2.267e-06 mol s^-1 g^-1, Hill coefficient(L-Phenylalanine) 1.6 ± 0.06, Vmax/S_half(L-Phenylalanine) 1.25e+04 M^-1 s^-1, concentration(Tetrahydrobiopterin) 7.5e-05 M
  L-Phenylalanine + O2 + Tetrahydrobiopterin => 6,7-Dihydrobiopterin + L-Tyrosine + H2O; rate law Hill Cooperativity; recombinant; pH 7, 25 °C; Vmax/S_half(L-Phenylalanine) 4333 M^-1 s^-1, S_half(L-Phenylalanine) 0.000324 ± 1.1e-05 M, concentration(L-Phenylalanine) 0 to 0.004 M, concentration(Tetrahydrobiopterin) 7.5e-05 M, Vmax 2.838e-05 ± 9.667e-07 mol s^-1 g^-1, Hill coefficient(L-Phenylalanine) 0.8 ± 0.03
  Tetrahydrobiopterin + O2 + L-Phenylalanine => 6,7-Dihydrobiopterin + H2O + L-Tyrosine
  O2 + L-Phenylalanine + Tetrahydrobiopterin => L-Tyrosine + H2O + 6,7-Dihydrobiopterin
  Tetrahydrobiopterin + L-Phenylalanine + O2 => H2O + 6,7-Dihydrobiopterin + L-Tyrosine; rate law Hill Cooperativity; recombinant; pH 7, 25 °C; Hill coefficient(L-Phenylalanine) 1.6 ± 0.06, concentration(L-Phenylalanine) 0 to 0.001 M, S_half(L-Phenylalanine) 0.000229 ± 9e-06 M, Vmax 5.677e-05 ± 2.267e-06 mol s^-1 g^-1, Vmax/S_half(L-Phenylalanine) 1.25e+04 M^-1 s^-1, concentration(Tetrahydrobiopterin) 7.5e-05 M
  Tetrahydrobiopterin + L-Phenylalanine + O2 => L-Tyrosine + H2O + 6,7-Dihydrobiopterin; rate law Michaelis-Menten; recombinant; pH 7, 25 °C; concentration(Tetrahydrobiopterin) 0 to 7.5e-05 M, concentration(L-Phenylalanine) 0.001 M, Km(Tetrahydrobiopterin) 3.3e-05 ± 1e-06 M, Vmax 9.208e-05 ± 3e-06 mol s^-1 g^-1
  L-Phenylalanine + O2 + Tetrahydrobiopterin => 6,7-Dihydrobiopterin + L-Tyrosine + H2O; rate law Michaelis-Menten; recombinant; pH 7, 25 °C; Vmax 2.603e-05 ± 8e-07 mol s^-1 g^-1, concentration(Tetrahydrobiopterin) 0 to 7.5e-05 M, Km(Tetrahydrobiopterin) 2.7e-05 ± 1e-06 M, concentration(L-Phenylalanine) 0.001 M
  L-Phenylalanine + O2 + Tetrahydrobiopterin => H2O + 6,7-Dihydrobiopterin + L-Tyrosine
  L-Phenylalanine + O2 + Tetrahydrobiopterin => H2O + L-Tyrosine + 6,7-Dihydrobiopterin
Homo sapiens: tryptophan 5-monooxygenase (EC 1.14.16.4), TPH1 (P17752). Source: Cloning and expression of recombinant human pineal tryptophan hydroxylase in Escherichia coli: purification and characterization of the cloned enzyme (PMID 10525150).
  Tetrahydrobiopterin + O2 + L-Phenylalanine => 6,7-Dihydrobiopterin + H2O + L-Tyrosine; tissue pineal gland; cofactor Fe2+; rate law Allosteric feedback inhibition; recombinant; pH 7.6; Km(L-Phenylalanine) 9e-05 M, concentration(Tetrahydrobiopterin) 0.0002 M, concentration(L-Phenylalanine) 5e-05 to 0.0001 M, concentration(Fe2+) 0.0001 M
Homo sapiens: tryptophan 5-monooxygenase (EC 1.14.16.4), TPH1 (P17752). Source: Different properties of the central and peripheral forms of human tryptophan hydroxylase (PMID 15663479).
  Tetrahydrobiopterin + L-Phenylalanine + O2 => 6,7-Dihydrobiopterin + L-Tyrosine + H2O; tissue brain
  O2 + Tetrahydrobiopterin + L-Phenylalanine => 6,7-Dihydrobiopterin + L-Tyrosine + H2O; tissue brain
  Tetrahydrobiopterin + O2 + L-Phenylalanine => H2O + L-Tyrosine + 6,7-Dihydrobiopterin; tissue pineal gland; rate law Substrate inhibition; recombinant; pH 7, 30 °C; Km(L-Phenylalanine) 3.44e-05 M, concentration(L-Phenylalanine) 0 to 0.0005 M, Vmax 2.023e-05 ± 1.783e-06 mol s^-1 g^-1, concentration(Tetrahydrobiopterin) 0.00025 M
Homo sapiens: tryptophan 5-monooxygenase (EC 1.14.16.4), TPH2 (Q8IWU9). Source: Different properties of the central and peripheral forms of human tryptophan hydroxylase (PMID 15663479).
  O2 + Tetrahydrobiopterin + L-Phenylalanine => H2O + L-Tyrosine + 6,7-Dihydrobiopterin; tissue brain stem; rate law Substrate inhibition; recombinant; pH 7, 30 °C; Vmax 5.267e-06 ± 3.667e-07 mol s^-1 g^-1, concentration(L-Phenylalanine) 0 to 0.0005 M, concentration(Tetrahydrobiopterin) 0.00025 M, Km(L-Phenylalanine) 0.000284 ± 3.8e-05 M
Oryctolagus cuniculus: tryptophan 5-monooxygenase (EC 1.14.16.4), TPH1 (P17290). Source: Tryptophan hydroxylase. Purification and some properties of the enzyme from rabbit hindbrain (PMID 1126946).
  L-Phenylalanine + Tetrahydrobiopterin + O2 => H2O + 6,7-Dihydrobiopterin + L-Tyrosine; tissue hindbrain; rate law Michaelis-Menten; pH 7.5, 37 °C; concentration(Tetrahydrobiopterin) 0.00015 M, concentration(unknown compound) 1.117e-05 katal l^-1, Km(L-Phenylalanine) 0.000286 M, concentration(L-Phenylalanine) 2.5e-05 to 0.002 M